Operon: cysB
Organism: Escherichia coli K-12 MG1655
Source: RegulonDB 14.5
Location: 1333855-1334829, forward strand
Promoter sequences: the transcription start is the capital letter

Genes in order:
1. cysB (b1275): DNA-binding transcriptional dual regulator CysB

Transcription units:
- cysB, from promoter cysBp (sigma70), start -67 from cysB, sequence atacactaaggctataaatgatatagtggttatagttagcaccttttttattattaaatcGtattagtcacccgccaggtg; activated by PhoP-phosphorylated; repressed by CysB; ends at a mapped terminator. Unrated evidence, PMID 2432161, 8206845, 21221969.
